etsrp (ZFIN:ZDB-GENE-050622-14)
GO-CAM causal activity model. Organism: Danio rerio.

Annotated activities:
- etsrp acts causally upstream of or within neutrophil differentiation [PMID 24956419]
- etsrp acts causally upstream of or within heart morphogenesis [PMID 17681136]
- etsrp acts causally upstream of or within regulation of DNA-templated transcription [PMID 25722433]
- etsrp acts causally upstream of or within adrenal gland development [PMID 20549735]
- etsrp acts causally upstream of or within vasculogenesis [PMID 25722433]
- etsrp acts causally upstream of or within blood vessel morphogenesis [PMID 17125762]
- etsrp acts causally upstream of or within vasculature development [PMID 19070576]
- etsrp acts causally upstream of or within angioblast cell differentiation [PMID 18832752]
- etsrp acts causally upstream of or within embryonic hemopoiesis [PMID 18718762]
- etsrp acts causally upstream of or within blood vessel development [PMID 23362214]
- etsrp acts causally upstream of or within hemangioblast cell differentiation [PMID 18388326]
- etsrp acts causally upstream of or within heart development [PMID 21750034]
- etsrp acts causally upstream of or within angiogenesis [PMID 25722433]
- etsrp acts causally upstream of or within myeloid cell differentiation [PMID 18270322]
- etsrp acts causally upstream of or within sprouting angiogenesis [PMID 23528705]